Complex: BORC complex
Species: Homo sapiens
Database: CORUM
Description: BORC complex associates peripherally with the lysosomal membrane, where it functions to recruit the small GTPase Arl8. This initiates a chain of interactions that promotes the kinesin-dependent movement of lysosomes toward the plus ends of microtubules in the peripheral cytoplasm.
Functions: BORC complex
Cell line: HeLa cells
Purification: anti tag coimmunoprecipitation; molecular sieving
Reference: PMID 25898167

Subunits (8):
- BORCS5 (BLOC-1 related complex subunit 5): BLOC-1-related complex subunit 5
- BLOC1S1 (biogenesis of lysosomal organelles complex 1 subunit 1): Biogenesis of lysosome-related organelles complex 1 subunit 1
- BLOC1S2 (biogenesis of lysosomal organelles complex 1 subunit 2): Biogenesis of lysosome-related organelles complex 1 subunit 2
- SNAPIN (SNAP associated protein): SNARE-associated protein Snapin
- BORCS8 (BLOC-1 related complex subunit 8): BLOC-1-related complex subunit 8
- BORCS7 (BLOC-1 related complex subunit 7): BLOC-1-related complex subunit 7
- BORCS6 (BLOC-1 related complex subunit 6): BLOC-1-related complex subunit 6
- KXD1 (KxDL motif containing 1): KxDL motif-containing protein 1
